Pathway figure: Frequently altered cancer pathways in HCC
Paper: Whole-genome sequencing identifies recurrent mutations in hepatocellular carcinoma. Zhengyan Kan, et al. Genome Res. 2013 Sep;23(9):1422-1433. PMC3759719, F3
Automatic matches of the figure's words to Homo sapiens gene names (unchecked): RBM14-RBM4, APC, PROC, CSE1L, CTNND1, BCAR1, TMX2-CTNND1, ARIH1

Caption: Frequently altered cancer pathways in HCC. Core pathway analysis identified frequent genomic alterations in multiple cancer pathways, including (A) Wnt, (B) JAK/STAT, (C) G1/S cell cycle, and (D) apoptosis pathways. Alterations include somatic mutation, DNA copy number changes correlated with gene expression, and HBV integration. Alteration frequency was represented as a percentage of all cases harboring a genomic alteration in one of the pathway genes shown. Gene expression up- or down-regulation in tumor relative to normal samples is shown but not included in the calculation of alteration frequencies. Alteration types and frequencies were represented by different colors and color gradients, respectively.
